A drug

Properties
  Formula: C28H36O3
  Exact mass: 420.2664
  Mol weight: 420.58

Efficacy
  Replenisher (androgen), Androgen receptor agonist

Targets
  NR3C4 (AR)

Pathways of the targets
  Oocyte meiosis (hsa04114)

Class
  Hormonal agent
  DG01590  Androgen receptor agonist
  DG02006  Testosterone

This drug is Testosterone phenylpropionate.
KEGG drug D08574
Also called: Testosterone 17beta-phenpropionate; Testanon 50 (TN)

Classification
  Anatomical Therapeutic Chemical (ATC) classification > G GENITO URINARY SYSTEM AND SEX HORMONES > G03 SEX HORMONES AND MODULATORS OF THE GENITAL SYSTEM > G03B ANDROGENS > G03BA 3-oxoandrosten (4) derivatives > G03BA03 Testosterone
  Drug groups > Hormonal agent > DG01590  Androgen receptor agonist > DG00460  Testosterone
  Drug groups > Hormonal agent > DG02006  Testosterone > DG00460  Testosterone
  Target-based classification of drugs > Nuclear receptors > Estrogen like receptors > 3-Ketosteroid receptor > NR3C4 (AR)

Comment
  Same as: C14667
  ATC code: G03BA03
  Chemical structure group: DG00460
  Product (DG00460): D00075<US> D00957<US> D00958<JP/US> D06087<US>

Cross-references
  CAS: 1255-49-8
  PubChem: 96025258
  ChEBI: 35002
  LigandBox: D08574
  NIKKAJI: J61.332K
